lama5 (ZFIN:ZDB-GENE-030131-9823)
Organism: Danio rerio
Type: Gene Ontology causal activity model

Annotated activities:
- lama5 acts causally upstream of or within fin development [PMID 9007245]
- lama5 acts causally upstream of or within intracellular protein localization [PMID 17919534]
- lama5 acts causally upstream of or within cell-cell adhesion [PMID 17919534]
- lama5 acts causally upstream of or within pectoral fin morphogenesis [PMID 17919534]
- lama5 acts causally upstream of or within medial fin morphogenesis [PMID 17919534]
- lama5 acts causally upstream of or within fin morphogenesis [PMID 20419147]